Ortholog: U4/U6 small nuclear ribonucleoprotein SNU13
KEGG ortholog K12845
Symbol: SNU13, NHP2L

Pathways
Ribosome biogenesis in eukaryotes (map03008)
Spliceosome (map03040)

Functional classification
KEGG Orthology (KO) > Brite Hierarchies > Protein families: genetic information processing > Spliceosome
KEGG Orthology (KO) > Brite Hierarchies > Protein families: genetic information processing > Ribosome biogenesis
Spliceosome > Complex B > U4/U6.U5 tri-snRNP components > U4/U6 snRNP specific factors
Ribosome biogenesis > Eukaryotic type > Sno RNPs > Box C/D snoRNPs

Genes in model organisms
Homo sapiens (human): SNU13
Mus musculus (house mouse): 118568469, Snu13
Drosophila melanogaster (fruit fly): hoip
Caenorhabditis elegans (nematode): snu-13
Saccharomyces cerevisiae (budding yeast): SNU13
Arabidopsis thaliana (thale cress): AT4G12600, AT4G22380, AT5G20160
Rattus norvegicus (rat): Snu13-ps5, Snu13, Snu13l1
Danio rerio (zebrafish): snu13b, snu13a
Schizosaccharomyces pombe (fission yeast): snu13
Oryza sativa japonica (Japanese rice): 4332209, 4348007

Cross-references
COG: COG1358

References
Dobbyn HC et al. Analysis of pre-mRNA and pre-rRNA processing factor Snu13p structure and mutants. Biochem Biophys Res Commun 360:857-62 (2007) doi:10.1016/j.bbrc.2007.06.163
Liu S et al. Binding of the human Prp31 Nop domain to a composite RNA-protein platform in U4 snRNP. Science 316:115-20 (2007) doi:10.1126/science.1137924
